MRPS18B (mitochondrial ribosomal protein S18B)
Signalling relations curated in SPIKE. Organism: Homo sapiens.

Upstream: MYC activates (+) MRPS18B by transcription regulation. MYC putative target genes [Zeller 2006, PMID 17093053]
Interacts with: EWSR1 (IP) [PMID 16189514, 16713569]; NFKBIL1 (IP) [PMID 17353931]